EC 6.3.2.5: phosphopantothenate--cysteine ligase (CTP)

Other names: phosphopantothenate--cysteine ligase; phosphopantothenoylcysteine synthetase
Class: Ligases (EC 6.-.-.-) > Forming carbon-nitrogen bonds (EC 6.3.-.-) > Acid--amino-acid ligases (peptide synthases) (EC 6.3.2.-)
Reaction catalysed:
- (R)-4'-phosphopantothenate + L-cysteine + CTP = N-[(R)-4-phosphopantothenoyl]-L-cysteine + CMP + diphosphate + H(+)
Rhea reactions: (R)-4'-phosphopantothenate + L-cysteine + CTP = N-[(R)-4-phosphopantothenoyl]-L-cysteine + CMP + diphosphate + H(+) (RHEA:19397)
Cofactors recorded on its proteins: Mg(2+) (17), FMN (17)
Pathways recorded on its proteins:
- Cofactor biosynthesis; coenzyme A biosynthesis; CoA from (R)-pantothenate (34)
- Cofactor biosynthesis; coenzyme A biosynthesis (2)

Swiss-Prot proteins (21 in 20 organisms):
- Aliivibrio fischeri (strain ATCC 700601 / ES114) (Vibrio fischeri): coaBC (Q5E8M6)
- Arabidopsis thaliana (Mouse-ear cress): PPCS2 (Q9LZM3)
- Bacillus subtilis (strain 168): coaBC (O35033)
- Borreliella burgdorferi (strain ATCC 35210 / DSM 4680 / CIP 102532 / B31) (Borrelia burgdorferi): coaBC (O51752)
- Escherichia coli (strain K12): coaBC (P0ABQ0)
- Escherichia coli O6:H1 (strain CFT073 / ATCC 700928 / UPEC): coaBC (P0ABQ1)
- Haemophilus influenzae (strain ATCC 51907 / DSM 11121 / KW20 / Rd): coaBC (P44953)
- Methanocaldococcus jannaschii (strain ATCC 43067 / DSM 2661 / JAL-1 / JCM 10045 / NBRC 100440) (Methanococcus jannaschii): coaBC (Q58323)
- Mycobacterium bovis (strain ATCC BAA-935 / AF2122/97): coaBC (P67734)
- Mycobacterium tuberculosis (strain ATCC 25618 / H37Rv): coaBC (P9WNZ1)
- Mycobacterium tuberculosis (strain CDC 1551 / Oshkosh): coaBC (P9WNZ0)
- Mycolicibacterium smegmatis (strain ATCC 700084 / mc(2)155) (Mycobacterium smegmatis): coaBC (A0QWT2)
- Oryza sativa subsp. japonica (Rice): Os02g0575200 (Q69S81), Os08g0176100 (Q0J7N5)
- Saccharomyces cerevisiae (strain ATCC 204508 / S288c) (Baker's yeast): CAB2 (P40506)
- Synechocystis sp. (strain ATCC 27184 / PCC 6803 / Kazusa): coaBC (P73881)
- Thermococcus kodakarensis (strain ATCC BAA-918 / JCM 12380 / KOD1) (Pyrococcus kodakaraensis (strain KOD1)): coaBC (Q5JF17)
- Vibrio cholerae serotype O1 (strain ATCC 39315 / El Tor Inaba N16961): coaBC (Q9KVD1)
- Vibrio parahaemolyticus serotype O3:K6 (strain RIMD 2210633): coaBC (Q87T89)
- Vibrio vulnificus (strain CMCP6): coaBC (Q8DDX8)
- Vibrio vulnificus (strain YJ016): coaBC (Q7MPS9)
